# ENO2
Type: protein
Organism: Homo sapiens
Identifier: P09104
Protein name: Gamma-enolase

Targets:
1. ENO2 up-regulates the quantity of phosphonatoenolpyruvate (small molecule) by chemical modification. PMID 29767008
2. ENO2 down-regulates the quantity of 2-phosphonato-D-glycerate(3-) (small molecule) by chemical modification. PMID 29767008